# 7-Methyladenine
KEGG compound C02241

## Properties
- Formula: C6H7N5
- Exact mass: 149.0701
- Mol weight: 149.1533

## Cross-references
- CAS: 935-69-3
- PubChem: 5304
- ChEBI: 28921
- NIKKAJI: J80.029E
